Organism: Rhodoferax ferrireducens DSM 15236
Source: RegPrecise 3
Regulator type: RNA regulatory element
Size: 4 genes in 2 operons
Method: comparative genomics reconstruction; positions are relative to the first gene's start codon

Regulated operons:
Operon ahcY-COG1189-metF
  Element: TTTCCGAGGAGCGTT... at -187 (score 43.3)
  ahcY (Rfer_0652): Adenosylhomocysteinase (EC 3.3.1.1)
  COG1189 (Rfer_0653): S-adenosyl-L-methionine-dependent ribosomal RNA methyltransferase
  metF (Rfer_0654): 5,10-methylenetetrahydrofolate reductase (EC 1.5.1.20)
Operon metH
  Element: CTTCCAAGGAGCGTT... at -93 (score 55.6)
  metH (Rfer_0466): 5-methyltetrahydrofolate--homocysteine methyltransferase (EC 2.1.1.13)

Regulon: SAH_riboswitch regulon
Biological process: Methionine metabolism
Effector: S-adenosylhomocysteine
Regulator family: RF01057
Regulog: SAH_riboswitch - Comamonadaceae
